Pathway figure: Review on Enhancing Cupriavidus necator Fermentation for Poly(3-hydroxybutyrate) (PHB) Production From Low-Cost Carbon Sources
Paper: A Review on Enhancing Cupriavidus necator Fermentation for Poly(3-hydroxybutyrate) (PHB) Production From Low-Cost Carbon Sources. Le Zhang, et al. Front Bioeng Biotechnol. 2022;10:946085. PMC9343952, F1
Candidate Homo sapiens genes, from OCR of the figure and alias matching: ATP8A2, WDTC1, HK1, GCK, HK2, HK3, DECR1, PHB1

Caption: Potential metabolic pathway in C. necator from glucose to acetyl-CoA precursor and further to PHB. Adaption from .
